Neural precursor cell proliferation and sensory perception enabled by mrpl40 Drer
GO-CAM causal activity model. Organism: Danio rerio.
Gene products: mrpl40

Activities:
1. activity of mrpl40 [mutant phenotype: PMID 37794116]
   is causally upstream of or within regulation of neural precursor cell proliferation [mutant phenotype: PMID 37794116]

2. activity of mrpl40 [mutant phenotype: PMID 37794116]
   is causally upstream of or within sensory perception [mutant phenotype: PMID 37794116]